C3: innate immunity interactions
Curated in InnateDB. Organism: Mus musculus.

C3 interacts with Cebpd (physical association; C3 dna). chromatin immunoprecipitation array, macrophage, bone marrow, PMID 19270711
C3 physically interacts with Cfh (physical interaction). surface plasmon resonance, PMID 16023208